Thrombospondin-2 (gene THBS2, UniProt Q95116, BMDBP01394)

Organism: Bos taurus
Type: enzyme
General function: Involved in calcium ion binding
Specific function: Adhesive glycoprotein that mediates cell-to-cell and cell-to-matrix interactions. Ligand for CD36 mediating antiangiogenic properties (By similarity).

Associated metabolites:
Heparin